Pentose phosphate pathway in Saccharomyces cerevisiae S288C
Subsystem of OptFlux repository model iTO977, a genome-scale metabolic model of Saccharomyces cerevisiae S288C. It holds 11 reactions and 16 genes.

- 6-O-phosphono-D-glucono-1,5-lactone_C6H11O9P → 6-phospho-D-gluconate_C6H13O10P in the cytoplasm. Probable 6-phosphogluconolactonase 1 (EC 3.1.1.31), encoded by ((SOL2 or SOL4) or SOL3) or SOL1.
- NADP(+)_C21H28N7O17P3 + 6-phospho-D-gluconate_C6H13O10P → D-ribulose 5-phosphate_C5H11O8P + CO2_CO2 + NADPH_C21H30N7O17P3 in the cytoplasm. 6-phosphogluconate dehydrogenase, decarboxylating 1 (EC 1.1.1.44), encoded by GND2 or GND1.
- D-ribulose 5-phosphate_C5H11O8P ⇌ D-xylulose 5-phosphate_C5H11O8P in the cytoplasm. Ribulose-phosphate 3-epimerase (EC 5.1.3.1), encoded by RPE1.
- D-ribose 5-phosphate_C5H11O8P + D-xylulose 5-phosphate_C5H11O8P ⇌ D-glyceraldehyde 3-phosphate_C3H7O6P + sedoheptulose 7-phosphate_C7H15O10P in the cytoplasm. Transketolase 1 (EC 2.2.1.1), encoded by TKL2 or TKL1.
- D-glyceraldehyde 3-phosphate_C3H7O6P + sedoheptulose 7-phosphate_C7H15O10P ⇌ D-erythrose 4-phosphate_C4H9O7P + beta-D-fructofuranose 6-phosphate_C6H13O9P in the cytoplasm. Transaldolase (EC 2.2.1.2), encoded by NQM1 or TAL1.
- D-xylulose 5-phosphate_C5H11O8P + D-erythrose 4-phosphate_C4H9O7P ⇌ D-glyceraldehyde 3-phosphate_C3H7O6P + beta-D-fructofuranose 6-phosphate_C6H13O9P in the cytoplasm. Transketolase 1 (EC 2.2.1.1), encoded by TKL2 or TKL1.
- D-ribulose 5-phosphate_C5H11O8P ⇌ D-ribose 5-phosphate_C5H11O8P in the cytoplasm. Ribose-5-phosphate isomerase (EC 5.3.1.6), encoded by RKI1.
- D-ribose 1-phosphate_C5H11O8P ⇌ D-ribose 5-phosphate_C5H11O8P in the cytoplasm. Phosphoglucomutase-1 (EC 5.4.2.2), encoded by (PGM1 or PGM2) or PRM15.
- D-glucose 1-phosphate_C6H13O9P ⇌ alpha-D-glucose 6-phosphate_C6H13O9P in the cytoplasm. Phosphoglucomutase-1 (EC 5.4.2.2), encoded by (PGM1 or PGM2) or PRM15.
- deoxyribose_C5H10O4 + ATP_C10H16N5O13P3 → 2-deoxy-D-ribose 5-phosphate_C5H11O7P + ADP_C10H15N5O10P2 in the cytoplasm. Probable ribokinase (EC 2.7.1.15), encoded by RBK1.
- D-ribose_C5H10O5 + ATP_C10H16N5O13P3 → D-ribose 5-phosphate_C5H11O8P + ADP_C10H15N5O10P2 in the cytoplasm. Probable ribokinase (EC 2.7.1.15), encoded by RBK1.